# Thr_leader regulon

Organism: Edwardsiella tarda EIB202
Source: RegPrecise 3
Regulator type: RNA regulatory element
Size: 3 genes in 1 operons
Method: comparative genomics reconstruction; positions are relative to the first gene's start codon

Regulated operons:
- thrA-thrB-thrC. Element: CTTCAGCCTGAATAT... at -145 (score 87.4). Genes: thrA (ETAE_0565): Aspartokinase (EC 2.7.2.4) / Homoserine dehydrogenase (EC 1.1.1.3); thrB (ETAE_0566): Homoserine kinase (EC 2.7.1.39); thrC (ETAE_0567): Threonine synthase (EC 4.2.3.1).

Biological process: Threonine biosynthesis
Regulator family: RF00506
Regulog: Thr_leader - Enterobacteriales
